very long-chain fatty acid biosynthetic process enabled by elovl4b Drer
Organism: Danio rerio
Type: Gene Ontology causal activity model
Gene products: elovl4b

Activities:
1. activity of elovl4b [mutant phenotype: PMID 38342437]
   is causally upstream of or within very long-chain fatty acid biosynthetic process [mutant phenotype: PMID 38342437]